Chronic recurrent multifocal osteomyelitis
KEGG disease H01117
Category: Immune system disease

Chronic recurrent multifocal osteomyelitis (CRMO), also known as Majeed syndrome, is a rare, autosomal recessive autoinflammatory disorder consisting of chronic recurrent multifocal osteomyelitis, congenital dyserythropoietic anemia, and neutrophilic dermatosis. It has been reported that mutations in LPIN2 are responsible for this syndrome.

Genes
- (CRMO1) LPIN2 (lipin 2)
- (CRMO2) IL1RN (interleukin 1 receptor antagonist)
- (CRMO3) IL1R1 (interleukin 1 receptor type 1)

Subgroups
- Majeed syndrome
- Interleukin 1 receptor antagonist deficiency

Classification
- Human diseases in ICD-11 classification > 04 Diseases of the immune system > Autoinflammatory disorders > 4A6Y  Other specified autoinflammatory disorders

Cross-references
- ICD-11: 4A6Y
- MeSH: C537839 C557815
- OMIM: 609628 612852 259680

References
- Al-Mosawi ZS et al. A splice site mutation confirms the role of LPIN2 in Majeed syndrome. Arthritis Rheum 56:960-4 (2007) doi:10.1002/art.22431
- Ferguson PJ et al. Homozygous mutations in LPIN2 are responsible for the syndrome of chronic recurrent multifocal osteomyelitis and congenital dyserythropoietic anaemia (Majeed syndrome). J Med Genet 42:551-7 (2005) PMID:15994876 [CRMO1]
- Aksentijevich I et al. An autoinflammatory disease with deficiency of the interleukin-1-receptor antagonist. N Engl J Med 360:2426-37 (2009) PMID:19494218 [CRMO2]
- Wang Y et al. Identification of an IL-1 receptor mutation driving autoinflammation directs IL-1-targeted drug design. Immunity 56:1485-1501.e7 (2023) PMID:37315560 [CRMO3]
